Complex: High-throughput cluster 318
Organism: Saccharomyces cerevisiae S288C
Source: YHTP2008, clusters from affinity purification and mass spectrometry

Subunits:
- ERG24
- YDR458C